Curated chemical-gene interactions, Comparative Toxicogenomics Database (part 2 of 5)
Organism: Boreogadus saida

- [the compound co-treated with Ethinyl Estradiol] results in decreased expression of CRACR2A mRNA (PMID 34015484)
- [the compound co-treated with Ethinyl Estradiol] results in decreased expression of CRACR2B mRNA (PMID 34015484)
- [the compound co-treated with Ethinyl Estradiol] results in decreased expression of CRAT mRNA (PMID 34015484)
- [the compound co-treated with Ethinyl Estradiol] results in increased expression of CREM mRNA (PMID 34015484)
- [the compound co-treated with Ethinyl Estradiol] results in decreased expression of CRTC3 mRNA (PMID 34015484)
- [the compound co-treated with Ethinyl Estradiol] results in increased expression of CSK mRNA (PMID 34015484)
- [the compound co-treated with Ethinyl Estradiol] results in increased expression of CSRP1 mRNA (PMID 34015484)
- [the compound co-treated with Ethinyl Estradiol] results in decreased expression of CTBP2 mRNA (PMID 34015484)
- [the compound co-treated with Ethinyl Estradiol] results in increased expression of CTHRC1 mRNA (PMID 34015484)
- [the compound co-treated with Ethinyl Estradiol] results in decreased expression of CTNNAL1 mRNA (PMID 34015484)
- [the compound co-treated with Ethinyl Estradiol] results in increased expression of CTTNBP2NL mRNA (PMID 34015484)
- [the compound co-treated with Ethinyl Estradiol] results in increased expression of CUBN mRNA (PMID 34015484)
- [the compound co-treated with Ethinyl Estradiol] results in increased expression of CYB5B mRNA (PMID 34015484)
- [the compound co-treated with Ethinyl Estradiol] results in increased expression of CYCS mRNA (PMID 34015484)
- [the compound co-treated with Ethinyl Estradiol] results in increased expression of CYP11B1 mRNA (PMID 34015484)
- [the compound co-treated with Ethinyl Estradiol] results in increased expression of CYP1A1 mRNA (PMID 34015484)
- [the compound co-treated with Ethinyl Estradiol] results in increased expression of CYP1B1 mRNA (PMID 34015484)
- [the compound co-treated with Ethinyl Estradiol] results in increased expression of CYP21A2 mRNA (PMID 34015484)
- [the compound co-treated with Ethinyl Estradiol] results in decreased expression of CYP24A1 mRNA (PMID 34015484)
- [the compound co-treated with Ethinyl Estradiol] results in increased expression of CYP2C8 mRNA (PMID 34015484)
- [the compound co-treated with Ethinyl Estradiol] results in decreased expression of CYP2W1 mRNA (PMID 34015484)
- [the compound co-treated with Ethinyl Estradiol] results in decreased expression of CYP46A1 mRNA (PMID 34015484)
- [the compound co-treated with Ethinyl Estradiol] results in decreased expression of CYP4V2 mRNA (PMID 34015484)
- [the compound co-treated with Ethinyl Estradiol] results in decreased expression of CYP4Z1 mRNA (PMID 34015484)
- [the compound co-treated with Ethinyl Estradiol] results in increased expression of CYP51A1 mRNA (PMID 34015484)
- [the compound co-treated with Ethinyl Estradiol] results in decreased expression of CYP7A1 mRNA (PMID 34015484)
- [the compound co-treated with Ethinyl Estradiol] results in increased expression of CYTL1 mRNA (PMID 34015484)
- [the compound co-treated with Ethinyl Estradiol] results in increased expression of DACH1 mRNA (PMID 34015484)
- [the compound co-treated with Ethinyl Estradiol] results in decreased expression of DCAF6 mRNA (PMID 34015484)
- [the compound co-treated with Ethinyl Estradiol] results in increased expression of DCBLD2 mRNA (PMID 34015484)
- [the compound co-treated with Ethinyl Estradiol] results in increased expression of DCHS2 mRNA (PMID 34015484)
- [the compound co-treated with Ethinyl Estradiol] results in increased expression of DCLK1 mRNA (PMID 34015484)
- [the compound co-treated with Ethinyl Estradiol] results in decreased expression of DCX mRNA (PMID 34015484)
- [the compound co-treated with Ethinyl Estradiol] results in decreased expression of DDHD2 mRNA (PMID 34015484)
- [the compound co-treated with Ethinyl Estradiol] results in decreased expression of DENND3 mRNA (PMID 34015484)
- [the compound co-treated with Ethinyl Estradiol] results in decreased expression of DERA mRNA (PMID 34015484)
- [the compound co-treated with Ethinyl Estradiol] results in decreased expression of DEXI mRNA (PMID 34015484)
- [the compound co-treated with Ethinyl Estradiol] results in decreased expression of DGAT1 mRNA (PMID 34015484)
- [the compound co-treated with Ethinyl Estradiol] results in decreased expression of DGAT2 mRNA (PMID 34015484)
- [the compound co-treated with Ethinyl Estradiol] results in decreased expression of DGKH mRNA (PMID 34015484)
- [the compound co-treated with Ethinyl Estradiol] results in increased expression of DHCR24 mRNA (PMID 34015484)
- [the compound co-treated with Ethinyl Estradiol] results in increased expression of DHRS3 mRNA (PMID 34015484)
- [the compound co-treated with Ethinyl Estradiol] results in decreased expression of DIABLO mRNA (PMID 34015484)
- [the compound co-treated with Ethinyl Estradiol] results in increased expression of DIO1 mRNA (PMID 34015484)
- [the compound co-treated with Ethinyl Estradiol] results in decreased expression of DIO2 mRNA (PMID 34015484)
- [the compound co-treated with Ethinyl Estradiol] results in decreased expression of DIP2C mRNA (PMID 34015484)
- [the compound co-treated with Ethinyl Estradiol] results in decreased expression of DLG2 mRNA (PMID 34015484)
- [the compound co-treated with Ethinyl Estradiol] results in decreased expression of DLGAP4 mRNA (PMID 34015484)
- [the compound co-treated with Ethinyl Estradiol] results in decreased expression of DLL1 mRNA (PMID 34015484)
- [the compound co-treated with Ethinyl Estradiol] results in decreased expression of DLL4 mRNA (PMID 34015484)
- [the compound co-treated with Ethinyl Estradiol] results in increased expression of DNAH10 mRNA (PMID 34015484)
- [the compound co-treated with Ethinyl Estradiol] results in decreased expression of DNAI3 mRNA (PMID 34015484)
- [the compound co-treated with Ethinyl Estradiol] results in increased expression of DNAJC12 mRNA (PMID 34015484)
- [the compound co-treated with Ethinyl Estradiol] results in increased expression of DNAJC25-GNG10 mRNA (PMID 34015484)
- [the compound co-treated with Ethinyl Estradiol] results in increased expression of DNAJC30 mRNA (PMID 34015484)
- [the compound co-treated with Ethinyl Estradiol] results in decreased expression of DNASE2B mRNA (PMID 34015484)
- [the compound co-treated with Ethinyl Estradiol] results in increased expression of DNHD1 mRNA (PMID 34015484)
- [the compound co-treated with Ethinyl Estradiol] results in decreased expression of DNM2 mRNA (PMID 34015484)
- [the compound co-treated with Ethinyl Estradiol] results in increased expression of DOCK10 mRNA (PMID 34015484)
- [the compound co-treated with Ethinyl Estradiol] results in decreased expression of DOCK11 mRNA (PMID 34015484)
- [the compound co-treated with Ethinyl Estradiol] results in decreased expression of DOCK7 mRNA (PMID 34015484)
- [the compound co-treated with Ethinyl Estradiol] results in decreased expression of DORIP1 mRNA (PMID 34015484)
- [the compound co-treated with Ethinyl Estradiol] results in increased expression of DPF3 mRNA (PMID 34015484)
- [the compound co-treated with Ethinyl Estradiol] results in decreased expression of DPY19L2 mRNA (PMID 34015484)
- [the compound co-treated with Ethinyl Estradiol] results in decreased expression of DPYD mRNA (PMID 34015484)
- [the compound co-treated with Ethinyl Estradiol] results in decreased expression of DPYS mRNA (PMID 34015484)
- [the compound co-treated with Ethinyl Estradiol] results in decreased expression of DSG3 mRNA (PMID 34015484)
- [the compound co-treated with Ethinyl Estradiol] results in decreased expression of DSP mRNA (PMID 34015484)
- [the compound co-treated with Ethinyl Estradiol] results in decreased expression of DSTYK mRNA (PMID 34015484)
- [the compound co-treated with Ethinyl Estradiol] results in decreased expression of DTNA mRNA (PMID 34015484)
- [the compound co-treated with Ethinyl Estradiol] results in increased expression of DTWD1 mRNA (PMID 34015484)
- [the compound co-treated with Ethinyl Estradiol] results in increased expression of DUSP14 mRNA (PMID 34015484)
- [the compound co-treated with Ethinyl Estradiol] results in decreased expression of DUSP26 mRNA (PMID 34015484)
- [the compound co-treated with Ethinyl Estradiol] results in decreased expression of DUSP28 mRNA (PMID 34015484)
- [the compound co-treated with Ethinyl Estradiol] results in increased expression of DUSP29 mRNA (PMID 34015484)
- [the compound co-treated with Ethinyl Estradiol] results in increased expression of DUSP6 mRNA (PMID 34015484)
- [the compound co-treated with Ethinyl Estradiol] results in increased expression of DYNLT1 mRNA (PMID 34015484)
- [the compound co-treated with Ethinyl Estradiol] results in increased expression of DYRK3 mRNA (PMID 34015484)
- [the compound co-treated with Ethinyl Estradiol] results in increased expression of ECE2 mRNA (PMID 34015484)
- [the compound co-treated with Ethinyl Estradiol] results in decreased expression of EEF2K mRNA (PMID 34015484)
- [the compound co-treated with Ethinyl Estradiol] results in increased expression of EFCC1 mRNA (PMID 34015484)
- [the compound co-treated with Ethinyl Estradiol] results in increased expression of EFNA1 mRNA (PMID 34015484)
- [the compound co-treated with Ethinyl Estradiol] results in increased expression of EGFR mRNA (PMID 34015484)
- [the compound co-treated with Ethinyl Estradiol] results in decreased expression of EID3 mRNA (PMID 34015484)
- [the compound co-treated with Ethinyl Estradiol] results in decreased expression of EIF2AK4 mRNA (PMID 34015484)
- [the compound co-treated with Ethinyl Estradiol] results in decreased expression of EIF4EBP2 mRNA (PMID 34015484)
- [the compound co-treated with Ethinyl Estradiol] results in decreased expression of EIF4EBP3 mRNA (PMID 34015484)
- [the compound co-treated with Ethinyl Estradiol] results in decreased expression of ELMO3 mRNA (PMID 34015484)
- [the compound co-treated with Ethinyl Estradiol] results in increased expression of EMILIN2 mRNA (PMID 34015484)
- [the compound co-treated with Ethinyl Estradiol] results in increased expression of EML6 mRNA (PMID 34015484)
- [the compound co-treated with Ethinyl Estradiol] results in decreased expression of EMP3 mRNA (PMID 34015484)
- [the compound co-treated with Ethinyl Estradiol] results in decreased expression of ENO3 mRNA (PMID 34015484)
- [the compound co-treated with Ethinyl Estradiol] results in increased expression of ENPP6 mRNA (PMID 34015484)
- [the compound co-treated with Ethinyl Estradiol] results in decreased expression of ENTPD1 mRNA (PMID 34015484)
- [the compound co-treated with Ethinyl Estradiol] results in decreased expression of EPB41L5 mRNA (PMID 34015484)
- [the compound co-treated with Ethinyl Estradiol] results in increased expression of EPC2 mRNA (PMID 34015484)
- [the compound co-treated with Ethinyl Estradiol] results in increased expression of EPO mRNA (PMID 34015484)
- [the compound co-treated with Ethinyl Estradiol] results in decreased expression of EPS15 mRNA (PMID 34015484)
- [the compound co-treated with Ethinyl Estradiol] results in decreased expression of EPS8 mRNA (PMID 34015484)
- [the compound co-treated with Ethinyl Estradiol] results in decreased expression of ERBB2 mRNA (PMID 34015484)
- [the compound co-treated with Ethinyl Estradiol] results in decreased expression of ERBB4 mRNA (PMID 34015484)
- [the compound co-treated with Ethinyl Estradiol] results in decreased expression of ERCC1 mRNA (PMID 34015484)
- [the compound co-treated with Ethinyl Estradiol] results in increased expression of ERG28 mRNA (PMID 34015484)
- [the compound co-treated with Ethinyl Estradiol] results in increased expression of ERRFI1 mRNA (PMID 34015484)
- [the compound co-treated with Ethinyl Estradiol] results in increased expression of ESPNL mRNA (PMID 34015484)
- [the compound co-treated with Ethinyl Estradiol] results in increased expression of ESR1 mRNA (PMID 34015484)
- [the compound co-treated with Ethinyl Estradiol] results in decreased expression of ESRP2 mRNA (PMID 34015484)
- [the compound co-treated with Ethinyl Estradiol] results in decreased expression of ESYT1 mRNA (PMID 34015484)
- [the compound co-treated with Ethinyl Estradiol] results in decreased expression of ETNK1 mRNA (PMID 34015484)
- [the compound co-treated with Ethinyl Estradiol] results in increased expression of ETV4 mRNA (PMID 34015484)
- [the compound co-treated with Ethinyl Estradiol] results in decreased expression of EVC mRNA (PMID 34015484)
- [the compound co-treated with Ethinyl Estradiol] results in increased expression of EXOC3L1 mRNA (PMID 34015484)
- [the compound co-treated with Ethinyl Estradiol] results in decreased expression of EXOC3L4 mRNA (PMID 34015484)
- [the compound co-treated with Ethinyl Estradiol] results in decreased expression of EXOC6 mRNA (PMID 34015484)
- [the compound co-treated with Ethinyl Estradiol] results in increased expression of EXT1 mRNA (PMID 34015484)
- [the compound co-treated with Ethinyl Estradiol] results in decreased expression of FA2H mRNA (PMID 34015484)
- [the compound co-treated with Ethinyl Estradiol] results in increased expression of FADS3 mRNA (PMID 34015484)
- [the compound co-treated with Ethinyl Estradiol] results in decreased expression of FAIM2 mRNA (PMID 34015484)
- [the compound co-treated with Ethinyl Estradiol] results in decreased expression of FAM107A mRNA (PMID 34015484)
- [the compound co-treated with Ethinyl Estradiol] results in decreased expression of FAM111B mRNA (PMID 34015484)
- [the compound co-treated with Ethinyl Estradiol] results in increased expression of FAM13C mRNA (PMID 34015484)
- [the compound co-treated with Ethinyl Estradiol] results in decreased expression of FAM171A2 mRNA (PMID 34015484)
- [the compound co-treated with Ethinyl Estradiol] results in decreased expression of FAM174B mRNA (PMID 34015484)
- [the compound co-treated with Ethinyl Estradiol] results in decreased expression of FAM20A mRNA (PMID 34015484)
- [the compound co-treated with Ethinyl Estradiol] results in decreased expression of FAM219A mRNA (PMID 34015484)
- [the compound co-treated with Ethinyl Estradiol] results in increased expression of FAM46B mRNA (PMID 34015484)
- [the compound co-treated with Ethinyl Estradiol] results in decreased expression of FAM83E mRNA (PMID 34015484)
- [the compound co-treated with Ethinyl Estradiol] results in increased expression of FANCD2 mRNA (PMID 34015484)
- [the compound co-treated with Ethinyl Estradiol] results in increased expression of FANCI mRNA (PMID 34015484)
- [the compound co-treated with Ethinyl Estradiol] results in decreased expression of FBN1 mRNA (PMID 34015484)
- [the compound co-treated with Ethinyl Estradiol] results in increased expression of FBN2 mRNA (PMID 34015484)
- [the compound co-treated with Ethinyl Estradiol] results in decreased expression of FBXO18 mRNA (PMID 34015484)
- [the compound co-treated with Ethinyl Estradiol] results in increased expression of FBXO31 mRNA (PMID 34015484)
- [the compound co-treated with Ethinyl Estradiol] results in increased expression of FBXO40 mRNA (PMID 34015484)
- [the compound co-treated with Ethinyl Estradiol] results in increased expression of FEM1B mRNA (PMID 34015484)
- [the compound co-treated with Ethinyl Estradiol] results in increased expression of FES mRNA (PMID 34015484)
- [the compound co-treated with Ethinyl Estradiol] results in decreased expression of FEZ2 mRNA (PMID 34015484)
- [the compound co-treated with Ethinyl Estradiol] results in decreased expression of FGF13 mRNA (PMID 34015484)
- [the compound co-treated with Ethinyl Estradiol] results in increased expression of FGF6 mRNA (PMID 34015484)
- [the compound co-treated with Ethinyl Estradiol] results in increased expression of FGF7 mRNA (PMID 34015484)
- [the compound co-treated with Ethinyl Estradiol] results in decreased expression of FGFR1 mRNA (PMID 34015484)
- [the compound co-treated with Ethinyl Estradiol] results in decreased expression of FGL2 mRNA (PMID 34015484)
- [the compound co-treated with Ethinyl Estradiol] results in increased expression of FH mRNA (PMID 34015484)
- [the compound co-treated with Ethinyl Estradiol] results in increased expression of FHOD3 mRNA (PMID 34015484)
- [the compound co-treated with Ethinyl Estradiol] results in decreased expression of FILIP1 mRNA (PMID 34015484)
- [the compound co-treated with Ethinyl Estradiol] results in increased expression of FILIP1L mRNA (PMID 34015484)
- [the compound co-treated with Ethinyl Estradiol] results in increased expression of FITM1 mRNA (PMID 34015484)
- [the compound co-treated with Ethinyl Estradiol] results in decreased expression of FKBP10 mRNA (PMID 34015484)
- [the compound co-treated with Ethinyl Estradiol] results in decreased expression of FKBP5 mRNA (PMID 34015484)
- [the compound co-treated with Ethinyl Estradiol] results in decreased expression of FLVCR2 mRNA (PMID 34015484)
- [the compound co-treated with Ethinyl Estradiol] affects the expression of FN1 mRNA (PMID 34015484)
- [the compound co-treated with Ethinyl Estradiol] results in decreased expression of FNDC3A mRNA (PMID 34015484)
- [the compound co-treated with Ethinyl Estradiol] results in decreased expression of FOCAD mRNA (PMID 34015484)
- [the compound co-treated with Ethinyl Estradiol] results in increased expression of FOXB1 mRNA (PMID 34015484)
- [the compound co-treated with Ethinyl Estradiol] results in decreased expression of FOXN2 mRNA (PMID 34015484)
- [the compound co-treated with Ethinyl Estradiol] results in increased expression of FOXO1 mRNA (PMID 34015484)
- [the compound co-treated with Ethinyl Estradiol] results in decreased expression of FOXO3 mRNA (PMID 34015484)
- [the compound co-treated with Ethinyl Estradiol] results in decreased expression of FOXRED2 mRNA (PMID 34015484)
- [the compound co-treated with Ethinyl Estradiol] results in increased expression of FST mRNA (PMID 34015484)
- [the compound co-treated with Ethinyl Estradiol] results in decreased expression of FURIN mRNA (PMID 34015484)
- [the compound co-treated with Ethinyl Estradiol] results in decreased expression of FYN mRNA (PMID 34015484)
- [the compound co-treated with Ethinyl Estradiol] results in decreased expression of FZD8 mRNA (PMID 34015484)
- [the compound co-treated with Ethinyl Estradiol] results in decreased expression of G2E3 mRNA (PMID 34015484)
- [the compound co-treated with Ethinyl Estradiol] results in decreased expression of G6PC1 mRNA (PMID 34015484)
- [the compound co-treated with Ethinyl Estradiol] results in increased expression of GAB4 mRNA (PMID 34015484)
- [the compound co-treated with Ethinyl Estradiol] results in increased expression of GABRB2 mRNA (PMID 34015484)
- [the compound co-treated with Ethinyl Estradiol] results in increased expression of GADD45G mRNA (PMID 34015484)
- [the compound co-treated with Ethinyl Estradiol] results in increased expression of GALNT14 mRNA (PMID 34015484)
- [the compound co-treated with Ethinyl Estradiol] results in decreased expression of GALNT16 mRNA (PMID 34015484)
- [the compound co-treated with Ethinyl Estradiol] results in decreased expression of GAS1 mRNA (PMID 34015484)
- [the compound co-treated with Ethinyl Estradiol] results in decreased expression of GCGR mRNA (PMID 34015484)
- [the compound co-treated with Ethinyl Estradiol] results in increased expression of GCH1 mRNA (PMID 34015484)
- [the compound co-treated with Ethinyl Estradiol] results in increased expression of GDE1 mRNA (PMID 34015484)
- [the compound co-treated with Ethinyl Estradiol] results in increased expression of GFPT2 mRNA (PMID 34015484)
- [the compound co-treated with Ethinyl Estradiol] results in decreased expression of GGA2 mRNA (PMID 34015484)
- [the compound co-treated with Ethinyl Estradiol] results in decreased expression of GGACT mRNA (PMID 34015484)
- [the compound co-treated with Ethinyl Estradiol] results in increased expression of GGT5 mRNA (PMID 34015484)
- [the compound co-treated with Ethinyl Estradiol] results in increased expression of GJA5 mRNA (PMID 34015484)
- [the compound co-treated with Ethinyl Estradiol] results in decreased expression of GJB6 mRNA (PMID 34015484)
- [the compound co-treated with Ethinyl Estradiol] results in increased expression of GLS mRNA (PMID 34015484)
- [the compound co-treated with Ethinyl Estradiol] results in decreased expression of GLS2 mRNA (PMID 34015484)
- [the compound co-treated with Ethinyl Estradiol] results in decreased expression of GLTPD2 mRNA (PMID 34015484)
- [the compound co-treated with Ethinyl Estradiol] results in decreased expression of GLYAT mRNA (PMID 34015484)
- [the compound co-treated with Ethinyl Estradiol] results in decreased expression of GLYCTK mRNA (PMID 34015484)
- [the compound co-treated with Ethinyl Estradiol] results in increased expression of GMEB1 mRNA (PMID 34015484)
- [the compound co-treated with Ethinyl Estradiol] results in decreased expression of GNAI3 mRNA (PMID 34015484)
- [the compound co-treated with Ethinyl Estradiol] results in decreased expression of GOLT1A mRNA (PMID 34015484)
- [the compound co-treated with Ethinyl Estradiol] results in decreased expression of GOT1 mRNA (PMID 34015484)
- [the compound co-treated with Ethinyl Estradiol] results in decreased expression of GPAT3 mRNA (PMID 34015484)
- [the compound co-treated with Ethinyl Estradiol] results in increased expression of GPC1 mRNA (PMID 34015484)
- [the compound co-treated with Ethinyl Estradiol] results in decreased expression of GPC4 mRNA (PMID 34015484)
- [the compound co-treated with Ethinyl Estradiol] results in increased expression of GPR156 mRNA (PMID 34015484)
- [the compound co-treated with Ethinyl Estradiol] results in increased expression of GPR78 mRNA (PMID 34015484)
- [the compound co-treated with Ethinyl Estradiol] results in decreased expression of GPSM2 mRNA (PMID 34015484)
- [the compound co-treated with Ethinyl Estradiol] results in decreased expression of GPX2 mRNA (PMID 34015484)
- [the compound co-treated with Ethinyl Estradiol] results in decreased expression of GRAMD2A mRNA (PMID 34015484)
- [the compound co-treated with Ethinyl Estradiol] results in decreased expression of GRAMD2B mRNA (PMID 34015484)
- [the compound co-treated with Ethinyl Estradiol] results in decreased expression of GREB1L mRNA (PMID 34015484)
- [the compound co-treated with Ethinyl Estradiol] results in increased expression of GREM1 mRNA (PMID 34015484)
- [the compound co-treated with Ethinyl Estradiol] results in decreased expression of GRM3 mRNA (PMID 34015484)
- [the compound co-treated with Ethinyl Estradiol] results in decreased expression of GRM4 mRNA (PMID 34015484)
- [the compound co-treated with Ethinyl Estradiol] results in decreased expression of GSR mRNA (PMID 34015484)
- [the compound co-treated with Ethinyl Estradiol] results in decreased expression of GUCY2C mRNA (PMID 34015484)
- [the compound co-treated with Ethinyl Estradiol] results in decreased expression of GUSB mRNA (PMID 34015484)
- [the compound co-treated with Ethinyl Estradiol] results in increased expression of H2AC21 mRNA (PMID 34015484)
- [the compound co-treated with Ethinyl Estradiol] results in increased expression of H2BC1 mRNA (PMID 34015484)
- [the compound co-treated with Ethinyl Estradiol] results in decreased expression of HCLS1 mRNA (PMID 34015484)
- [the compound co-treated with Ethinyl Estradiol] results in increased expression of HECTD2 mRNA (PMID 34015484)
- [the compound co-treated with Ethinyl Estradiol] results in decreased expression of HECTD4 mRNA (PMID 34015484)
- [the compound co-treated with Ethinyl Estradiol] results in decreased expression of HEMK1 mRNA (PMID 34015484)
- [the compound co-treated with Ethinyl Estradiol] results in decreased expression of HERC1 mRNA (PMID 34015484)
- [the compound co-treated with Ethinyl Estradiol] results in decreased expression of HERC3 mRNA (PMID 34015484)
- [the compound co-treated with Ethinyl Estradiol] results in increased expression of HES1 mRNA (PMID 34015484)
- [the compound co-treated with Ethinyl Estradiol] results in decreased expression of HEXD mRNA (PMID 34015484)
- [the compound co-treated with Ethinyl Estradiol] results in increased expression of HEXIM1 mRNA (PMID 34015484)
- [the compound co-treated with Ethinyl Estradiol] results in decreased expression of HIPK2 mRNA (PMID 34015484)
- [the compound co-treated with Ethinyl Estradiol] results in increased expression of HKDC1 mRNA (PMID 34015484)
- [the compound co-treated with Ethinyl Estradiol] results in increased expression of HMCN1 mRNA (PMID 34015484)
- [the compound co-treated with Ethinyl Estradiol] results in increased expression of HMCN2 mRNA (PMID 34015484)
- [the compound co-treated with Ethinyl Estradiol] results in decreased expression of HMG20B mRNA (PMID 34015484)
- [the compound co-treated with Ethinyl Estradiol] results in increased expression of HMGCR mRNA (PMID 34015484)
- [the compound co-treated with Ethinyl Estradiol] results in increased expression of HMGCS1 mRNA (PMID 34015484)
- [the compound co-treated with Ethinyl Estradiol] results in increased expression of HOOK3 mRNA (PMID 34015484)
- [the compound co-treated with Ethinyl Estradiol] results in decreased expression of HPS1 mRNA (PMID 34015484)
- [the compound co-treated with Ethinyl Estradiol] results in decreased expression of HPS4 mRNA (PMID 34015484)
- [the compound co-treated with Ethinyl Estradiol] results in decreased expression of HRAS mRNA (PMID 34015484)
- [the compound co-treated with Ethinyl Estradiol] results in increased expression of HS3ST6 mRNA (PMID 34015484)
- [the compound co-treated with Ethinyl Estradiol] results in decreased expression of HSD11B1L mRNA (PMID 34015484)
- [the compound co-treated with Ethinyl Estradiol] results in decreased expression of HSD11B2 mRNA (PMID 34015484)
- [the compound co-treated with Ethinyl Estradiol] results in decreased expression of HSD17B14 mRNA (PMID 34015484)
- [the compound co-treated with Ethinyl Estradiol] results in increased expression of HSD17B7 mRNA (PMID 34015484)
- [the compound co-treated with Ethinyl Estradiol] results in increased expression of HSPB6 mRNA (PMID 34015484)
- [the compound co-treated with Ethinyl Estradiol] results in increased expression of HSPB7 mRNA (PMID 34015484)
- [the compound co-treated with Ethinyl Estradiol] results in increased expression of HTR2B mRNA (PMID 34015484)
- [the compound co-treated with Ethinyl Estradiol] results in increased expression of HYCC2 mRNA (PMID 34015484)
- [the compound co-treated with Ethinyl Estradiol] results in increased expression of HYKK mRNA (PMID 34015484)
- [the compound co-treated with Ethinyl Estradiol] results in increased expression of ICE1 mRNA (PMID 34015484)
- [the compound co-treated with Ethinyl Estradiol] results in decreased expression of IDH2 mRNA (PMID 34015484)
- [the compound co-treated with Ethinyl Estradiol] results in increased expression of IDI1 mRNA (PMID 34015484)

Compound: Benzo(a)pyrene (MeSH D001564)
